Reuptake of GABA

Organism: Homo sapiens
Source: Reactome R-HSA-888593; GO: gamma-aminobutyric acid reuptake (GO:0051936)

Reuptake of GABA from the synapse terminates the action of GABA thus regulating GABA action. GABA taken up from the synapse into the neurons is reused for synaptic loading. GABA taken up by astrocytes is degraded into C02 and glutamine. Glutamine is transported into the neurons for glutamate and GABA synthesis.
PMID: 19924586

Part of: GABA synthesis, release, reuptake and degradation

Steps (the source gives no order):

Step 1. GAT1-3 mediate Na+/Cl- dependent GABA transport
Inputs: 2 Na+ [extracellular region] + Cl- [extracellular region] + GABA [extracellular region]
Outputs: 2 Na+ [cytosol] + GABA [cytosol] + Cl- [cytosol]
Enzyme or catalyst: SLC6A GABA transporters [plasma membrane], gamma-aminobutyric acid:sodium:chloride symporter activity
Four transporters mediate GABA uptake in the brain, GAT1-3 and BGT1. They terminates the action of GABA by high affinity sodium-dependent reuptake into presynaptic terminals. Transport of GABA by GAT1-3 is proposed to be accompanied by 2Na+ ions and 1 Cl- ion (Loo DD et al, 2000).
SLC6A1 encodes a sodium- and chloride-dependent GABA transporter 1, GAT1, which is the predominant GABA transporter in brain. It is widely distributed in the brain and co-localized to GABAergic neurons (Nelson H et al, 1990). SLC6A13 encodes a sodium- and chloride-dependent GABA transporter 2, GAT2, which is localized to GABAergic neurons in the brain. It is also found in retina, liver and kidney (Christiansen B et al, 2007). SLC6A11 encodes a sodium- and chloride-dependent GABA transporter 3, GAT3. It is expressed in the brain and localizes to GABAergic neurons (Borden LA et al, 1994).
Where:
  GABA = gamma-aminobutyric acid zwitterion
  SLC6A GABA transporters = any of SLC6A1, SLC6A11, SLC6A13
PMID: 2387399, 10973981, 17502375, 7874447
Leads on, in another pathway, to: GABA translocates from cytosol to mitochondrial matrix (in Degradation of GABA); Loading of GABA into clathrin sculpted GABA transport vesicle lumen (in GABA synthesis, release, reuptake and degradation); Vesicular inhibitory amino acid transport (in SLC-mediated transport of neurotransmitters)

Step 2. SLC6A12 (BGT-1)-mediated uptake of GABA and betaine
Inputs: 3 Na+ [extracellular region] + 2 Cl- [extracellular region] + ligands of SLC6A12 (BGT-1) [extracellular region]
Outputs: 3 Na+ [cytosol] + ligands of SLC6A12 (BGT-1) [cytosol] + 2 Cl- [cytosol]
Enzyme or catalyst: SLC6A12 [plasma membrane], amino acid transmembrane transporter activity
The plasma membrane transport protein SLC6A12 (BGT-1) mediates the uptake of GABA (gamma-aminobutyrate) and betaine and, less efficiently, of diminobutyrate (DABA) and beta-alanine. Together with each amino acid molecule, 3 sodium ions and 2 chloride ions are taken up. In the body, SLC6A12 is expressed in the proximal tubules of the kidney and cells of the central nervous system (Rasola et al. 1995; Matskevitch et al. 1999).
Where:
  ligands of SLC6A12 (BGT-1) = any of GABA, b-Ala, BET, DAB
  b-Ala = beta-alanine zwitterion
  BET = glycine betaine
  DAB = L-2,4-diaminobutyric acid
PMID: 10358010, 7589472
Leads on, in another pathway, to: Loading of GABA into clathrin sculpted GABA transport vesicle lumen (in GABA synthesis, release, reuptake and degradation)

Genes (4): SLC6A1, SLC6A11, SLC6A12, SLC6A13